Translocator protein (gene TSPO, UniProt P30535, BMDBP01500)

Organism: Bos taurus
Type: enzyme
General function: Signal transduction mechanisms
Specific function: Promotes the transport of cholesterol across mitochondrial membranes and may play a role in lipid metabolism, but its precise physiological role is controversial. It is apparently not required for steroid hormone biosynthesis. Can bind protoporphyrin IX and may play a role in the transport of porphyrins and heme (By similarity). Was initially identified as peripheral-type benzodiazepine receptor; can also bind isoquinoline carboxamides (PubMed:1649835).

Associated metabolites
Cholesterol; Heme